Pathway: 3',5'-cyclic di-GMP biosynthesis
Organism: Escherichia coli (strain K12)

Class: Purine metabolism

Member: Probable diguanylate cyclase CdgI, gene cdgI (b1785), UniProt P76236, EC 2.7.7.65
  2 GTP = 3',3'-c-di-GMP + 2 diphosphate [RHEA:24898]
  Cofactors: Mg(2+)
  Location: Cell inner membrane; Multi-pass membrane protein
  Function: Catalyzes the synthesis of cyclic-di-GMP (c-di-GMP) via the condensation of 2 GTP molecules.
  Evidence for the pathway: by similarity
Member: Probable diguanylate cyclase DgcC, gene dgcC (b0385), UniProt P0AAP1, EC 2.7.7.65
  2 GTP = 3',3'-c-di-GMP + 2 diphosphate [RHEA:24898] PMID:19707751
  Cofactors: Mg(2+)
  Location: Cell inner membrane; Multi-pass membrane protein
  Function: A probable diguanylate cyclase. The last member of a cascade of expressed proteins, its expression requires DgcM. DgcC production induces biosynthesis of cellulose in some E.coli isolates, but not in K12 strains. Cyclic-di-GMP is a second messenger which controls cell surface-associated traits in bacteria.
  Evidence for the pathway: curator inference
Member: Probable diguanylate cyclase DgcE, gene dgcE (b2067), UniProt P38097, EC 2.7.7.65
  2 GTP = 3',3'-c-di-GMP + 2 diphosphate [RHEA:24898]
  Cofactors: Mg(2+)
  Regulation: Activated by the regulatory GTPase RdcA and its partner protein RdcB (PubMed:31022167). RdcA directly interacts with the N-terminal membrane-intrinsic MASE1 domain of DgcE, and probably activates DgcE by aligning and promoting dimerization of the PAS 3 and GGDEF domains (PubMed:31022167). Cyclic-di-GMP production by DgcE might be stimulated by the decreasing cellular GTP level during entry into stationary phase, which is precisely the time when biofilm matrix production is turned on (PubMed:31022167). DgcE is subject to efficient and continuous proteolytic turnover by a protease, which proceeds from the membrane-inserted N-terminal MASE1 domain to the C-terminal EAL domain (PubMed:31022167).
  Location: Cell inner membrane; Multi-pass membrane protein
  Evidence for the pathway: curator inference
Member: Probable diguanylate cyclase DgcF, gene dgcF (b1522), UniProt P76147, EC 2.7.7.65
  2 GTP = 3',3'-c-di-GMP + 2 diphosphate [RHEA:24898]
  Cofactors: Mg(2+)
  Location: Cell membrane; Multi-pass membrane protein
  Function: Catalyzes the synthesis of cyclic-di-GMP (c-di-GMP) via the condensation of 2 GTP molecules.
  Evidence for the pathway: curator inference
Member: Probable diguanylate cyclase DgcI, gene dgcI (b0834), UniProt P75801, EC 2.7.7.65
  2 GTP = 3',3'-c-di-GMP + 2 diphosphate [RHEA:24898]
  Cofactors: Mg(2+)
  Location: Cell membrane; Lipid-anchor
  Evidence for the pathway: curator inference
Member: Probable diguanylate cyclase DgcJ, gene dgcJ (b1786), UniProt P76237, EC 2.7.7.65
  2 GTP = 3',3'-c-di-GMP + 2 diphosphate [RHEA:24898]
  Cofactors: Mg(2+)
  Location: Cell inner membrane; Multi-pass membrane protein
  Evidence for the pathway: curator inference
Member: Diguanylate cyclase DgcM, gene dgcM (b1341), UniProt P77302, EC 2.7.7.65
  2 GTP = 3',3'-c-di-GMP + 2 diphosphate [RHEA:24898] PMID:17010156, PMID:23708798
  Cofactors: Mg(2+)
  Regulation: Activity is inhibited by the phosphodiesterase PdeR. Inhibition is relieved by high cellular c-di-GMP levels.
  Function: Part of a signaling cascade that regulates curli biosynthesis. The cascade is composed of two cyclic-di-GMP (c-di-GMP) control modules, in which c-di-GMP controlled by the DgcE/PdeH pair (module I) regulates the activity of the DgcM/PdeR pair (module II), which in turn regulates activity of the transcription factor MlrA and expression of the master biofilm regulator csgD (PubMed:23708798). DgcM stimulates activity of MlrA by direct interaction, leading to the transcription of csgD. It also catalyzes the synthesis of c-di-GMP via the condensation of 2 GTP molecules, which contributes to the c-di-GMP pool generated by module I in a positive feedback loop. Production of c-di-GMP contributes to but is not essential for MlrA activation (PubMed:17010156, PubMed:23708798).
  Evidence for the pathway: curator inference
Member: Diguanylate cyclase DgcN, gene dgcN (b2604), UniProt P46139, EC 2.7.7.65
  2 GTP = 3',3'-c-di-GMP + 2 diphosphate [RHEA:24898] PMID:27507823
  Cofactors: Mg(2+)
  Regulation: Inhibited by YfiR, which prevents relocation to the midcell. A reductive stress signal is required to inactivate YfiR and turn on the DGC activity of DgcN.
  Location: Cell inner membrane; Multi-pass membrane protein
  Function: Bifunctional protein that catalyzes the synthesis of cyclic-di-GMP (c-di-GMP) in response to reductive stress and then dynamically relocates to the division site to arrest cell division in response to envelope stress. In the presence of high intracellular c-di-GMP levels, and in response to envelope stress, interacts with cell division proteins and halts cell division, without disassembling the Z ring, but by blocking its further progress toward cytokinesis (PubMed:27507823). Part of a network that regulates cell motility by altering levels of c-di-GMP (PubMed:20303158).
  Evidence for the pathway: curator inference
Member: Diguanylate cyclase DgcP, gene dgcP (b1794), UniProt P76245, EC 2.7.7.65
  2 GTP = 3',3'-c-di-GMP + 2 diphosphate [RHEA:24898] PMID:15716451
  Cofactors: Mg(2+)
  Evidence for the pathway: by similarity
Member: Probable diguanylate cyclase DgcQ, gene dgcQ (b1956), UniProt P76330, EC 2.7.7.65
  2 GTP = 3',3'-c-di-GMP + 2 diphosphate [RHEA:24898]
  Cofactors: Mg(2+)
  Location: Cell inner membrane; Multi-pass membrane protein
  Function: Catalyzes the synthesis of cyclic-di-GMP (c-di-GMP) via the condensation of 2 GTP molecules (By similarity). Cyclic-di-GMP is a second messenger which controls cell surface-associated traits in bacteria. Involved in the regulation of cellulose production (PubMed:20303158).
  Evidence for the pathway: curator inference
Member: Probable diguanylate cyclase DgcT, gene dgcT (b1025), UniProt P75908, EC 2.7.7.65
  2 GTP = 3',3'-c-di-GMP + 2 diphosphate [RHEA:24898] PMID:18713317
  Cofactors: Mg(2+)
  Location: Cell inner membrane; Multi-pass membrane protein
  Function: Probably catalyzes the synthesis of cyclic-di-GMP (c-di-GMP) via the condensation of 2 GTP molecules. Overexpression leads to a strong repression of swimming; swimming returns to normal when residues 359-360 are both mutated to Ala. Overexpression also leads to a 20-fold increase in c-di-GMP levels in vivo. Cyclic-di-GMP is a second messenger which controls cell surface-associated traits in bacteria.
  Evidence for the pathway: curator inference
Member: Diguanylate cyclase DgcZ, gene dgcZ (b1535), UniProt P31129, EC 2.7.7.65
  2 GTP = 3',3'-c-di-GMP + 2 diphosphate [RHEA:24898] PMID:19460094, PMID:20582742, PMID:18713317
  Cofactors: Mg(2+)
  Regulation: Allosterically regulated by zinc, which seems to regulate the activity of the catalytic GGDEF domains by impeding their mobility and thus preventing productive encounter of the two GTP substrates (PubMed:23769666). Subject to product inhibition by c-di-GMP at a KI of 44 uM (PubMed:19460094).
  Evidence for the pathway: curator inference
Member: Diguanylate cyclase DosC, gene dosC (b1490), UniProt P0AA89, EC 2.7.7.65
  2 GTP = 3',3'-c-di-GMP + 2 diphosphate [RHEA:24898] PMID:19764732, PMID:21067162
  Cofactors: heme, Mg(2+)
  Regulation: Activity depends on O(2)-binding and heme redox state: the Fe(III), Fe(II)-O(2), and Fe(II)-CO complexes of DosC are active forms, whereas Fe(II) and Fe(II)-NO complexes are inactive forms.
